The effects of decreased ODC activity and spermine supplementation
Polyamine Metabolism and Gene Methylation in Conjunction with One-Carbon Metabolism. Kuniyasu Soda. Int J Mol Sci. 2018 Oct;19(10):3106. PMC6213949, F3

The effects of decreased ODC activity and spermine supplementation. (a) Decreased ODC activity increases decarboxylated S-adenosylmethionine (dcSAM) concentrations, because the aminopropyl group from dcSAM is not required for polyamine synthesis. Increased dcSAM inhibits DNA methyltransferase (DNMT) activity, resulting in enhanced aberrant methylation of whole genome and enhanced demethylation of ITGAL (LFA-1 promoter); (b) Increased spermine from extracellular sources suppresses adenosylmethionine decarboxylase (AdoMetDC) activity due to negative feedback to maintain intracellular polyamine concentrations. Decreased dcSAM concentrations induced by decreased AdoMetDC activity results in increased DNMT activity, resulting in recovery of the ability to maintain the methylation status of the entire genome and enhancement of ITGAL methylation. T-bar indicates the inhibitory activity. Black arrow indicates the metabolic pathway or flow of substances. Brown arrow indicates the increase (upward arrow) or decrease (downward arrow) of the amount of substance or the enzymatic activity.

Automatic matches of the figure's words to Homo sapiens gene names (unchecked): ODC1, SLC25A21, AMD1, DMTN, DNMT1, DNMT3A, DNMT3B, DNMT3L, ITGAL
